A KEGG ortholog group

## Functional classification
- KEGG Orthology (KO) > Brite Hierarchies > Protein families: metabolism > Protein kinases
- Enzymes > 2. Transferases > 2.7  Transferring phosphorus-containing groups > 2.7.11  Protein-serine/threonine kinases > 2.7.11.1  non-specific serine/threonine protein kinase
- Protein kinases > Serine/threonine kinases: Other > IRE family

The ortholog described above: serine/threonine-protein kinase/endoribonuclease IRE2
KEGG ortholog K11715
Symbol: ERN2
EC: 2.7.11.1, 3.1.26.-

## Genes in model organisms
- Homo sapiens (human): ERN2
- Mus musculus (house mouse): Ern2
- Rattus norvegicus (rat): Ern2

## References
- Iwawaki T et al. Translational control by the ER transmembrane kinase/ribonuclease IRE1 under ER stress. Nat Cell Biol 3:158-64 (2001) PMID:11175748
